Relations of Homo sapiens SLC35B4 in HumanCyc, through Pathway Commons
Pathway Commons derived these pairs by rule from the database's reactions. Any PMIDs belong to those reactions, and may not test the pair.

SLC35B4 catalyses a step that precedes the step catalysed by ALG13; B3GNT2 [PMID 9417100, 9892646, 11042166, 11283017, 11821425, 15486459 and 5 more]; B3GNT5 [PMID 9417100, 11042166, 11283017, 11821425, 15486459, 15560372 and 4 more]; DPAGT1; GALE [PMID 1730575, 3093474, 10393322, 11117433, 15082721, 15175331 and 2 more]; GCNT2 [PMID 8449405, 11739194]; GCNT3 [PMID 1329093, 9915862, 9988682, 10753916, 15911612, 35508452]; GNE; HAS1; HAS2; HAS3; OGT [PMID 2137449]; PIGA; PIGC; PIGH; PIGP; PIGQ; PIGY.
SLC35B4 controls transport of the chemical UDP-N-acetyl-alpha-D-glucosamine(2-) [PMID 15911612].